Phenolphthiocerols (cpd36963) in ModelSEED biochemistry

formula C31H55O4R2, charge 0; SMILES *C[C@@H](OC)[C@@H](C)CCCC[C@@H](O)C[C@H](O)CCCCCCCCCCCCC*c1ccc(O)cc1

Synonyms: a phenolphthiocerol

MetaCyc Phenolphthiocerols

Formed in:
- S-Adenosyl-L-methionine + Phenolphthiotriol <=> S-Adenosyl-homocysteine + H+ + Phenolphthiocerols (rxn43610, EC 2.1.1.M12)
Consumed in:
- 2 mycocerosyl-MAS + Phenolphthiocerols <=> 2 ACP + CPD-18669 (rxn47562)